APIP (APAF1 interacting protein)
Signalling relations curated in SPIKE. Organism: Homo sapiens.

- Downstream: APIP inhibits (-) APAF1 by physical interaction [Cho 2004, PMID 15262985]
- Interacts with: NIF3L1 (Y2H) [PMID 19060904]; APIP (Y2H) [PMID 16189514]; APIP (Y2H) [PMID 16189514]; TRAF1 (Y2H) [PMID 14743216, 17145710]; TRAF2 (Y2H) [PMID 14743216, 17145710]; LNX1 (Y2H) [PMID 16189514, 17145710]; VPS25 (Y2H) [PMID 16189514, 17145710]; VIM (Y2H) [PMID 16189514, 17145710]; NUDT18 (Y2H) [PMID 16189514, 17145710]